NEK6 (NIMA related kinase 6)
Homo sapiens, PhosphoSitePlus kinase-substrate dataset

Notation: residue and position, then seven residues on each side, with modifiable residues in lower case

Substrates (16):
- CDK7 (cyclin dependent kinase 7): S161 ADFGLAksFGsPNRA in Pkinase (in vitro)
- GRIN1 (glutamate ionotropic receptor NMDA type subunit 1): S890 ITSTLASsFKRRRss (in vitro)
- ERCC2 (ERCC excision repair 2, TFIIH core complex helicase subunit): T425 IEPFDDRtPTIANPI (in vivo and in vitro)
- DDR1 (discoidin domain receptor tyrosine kinase 1): S788 KIADFGMsRNLyAGD in PK_Tyr_Ser-Thr (in vitro)
- KIF11 (kinesin family member 11): S1033 GINtLERskVEETTE in Microtub_bind (in vivo)
- SGK1 (serum/glucocorticoid regulated kinase 1): S377 PPFNPNVsGPNDLRH in Pkinase_C (in vitro); S422 AEAFLGFsYAPPTDS in Pkinase_C (in vitro)
- NUP98 (nucleoporin 98 and 96 precursor): S591 VLKNLNNsNLFsPVN (in vitro); S822 TSRCLIKsPDRLADI in Nucleoporin2 (in vitro)
- RBL2 (RB transcriptional corepressor like 2): S659 DTGGLGRsItsPttL (in vitro)
- BSG (basigin (Ok blood group)): S252 GsAPLKSsGQHQNDK (in vivo)
- KIF20A (kinesin family member 20A): S754 ELQkLGEsLQsAERA (in vitro); S683 RsQRLAAsAstQQLQ (in vitro); S883 RRsPLLKsGPFGKKY (in vitro); S240 QEEELSTsLkRsVyI in Kinesin (in vitro); S244 LSTsLkRsVyIEsRI in Kinesin (in vitro)
- STAT3 (signal transducer and activator of transcription 3): S727 NtIDLPMsPrTLDSL (in vivo and in vitro); Y705 DPGsAAPyLktKFIC (in vitro)
- ACD (ACD shelterin complex subunit and telomerase recruitment factor): S169 sNAGLSLsQLLDEMR (in vitro)
- PSMD2 (proteasome 26S subunit ubiquitin receptor, non-ATPase 2): S361 ENNrFGGsGsQVDsA (in vitro)
- EML4 (EMAP like 4): S144 QsPQIRAsPsPQPss (in vivo and in vitro)
- RPS6KB1 (ribosomal protein S6 kinase B1): T412 NQVFLGFtyVAPsVL in Pkinase_C (in vitro); S403 DDStLSEsANQVFLG in Pkinase_C (in vitro); S53 EGGQLNEsMDHGGVG (in vitro)
- HSPA1B (heat shock protein family A (Hsp70) member 1B): T66 VALNPQNtVFDAkRL in HSP70 (in vivo and in vitro)
